Genomic competition for noise reduction shaped evolutionary landscape of mir-4673
Genomic competition for noise reduction shaped evolutionary landscape of mir-4673. Ramin M. Farahani, et al. NPJ Syst Biol Appl. 2020;6:12. PMC7203229, Fig. 3

a Schematic diagrams demonstrate gradual evolution of network topology of the Notch-1/β-catenin axis in prosimians, simians, Hominoidae and Homininae. Note that sophistication of the topology parallels enhances signalling activity of the Wnt/β-catenin in higher primates. b Schematic diagrams (top) demonstrate gradual evolution of the network topology by recruitment of additional network motifs, into the existing circuitry of Notch-1/β-catenin axis. Evolution of the microRNA radically alters the existing genetic network. Evolution of miRNA-4673 in Homininae generates a type-4 coherent feed-forward loop (C4-FFL) that amplifies activity of the Wnt/β-catenin (bottom). Simultaneously, inclusion of Notch-1 in a type-1 incoherent feed-forward loop (I1-FFL) formed by the miRNA reduces the signalling activity of the notch signalling pathway (bottom).

Automatic matches of the figure's words to Homo sapiens gene names (unchecked): CTNNB1, TCF3, TCF4, TFAP2A, TFAP2C, TFAP2B, NPS, CTCF
